Igkv2-137 (MGI:MGI:4439879)
GO-CAM causal activity model. Organism: Mus musculus.

Annotated activities:
- Igkv2-137 acts causally upstream of or within response to bacterium [PMID 23012479]